MNXR164319: reaction in the MetaNetX namespace

Reaction: O-(S-2-hydroxybenzoylpantetheine-4'-phosphoryl)-L-serine residue + AMP = a non-ribosomal peptide synthase + 2-hydroxybenzoyl-5'-AMP
Mass and charge balanced.

The same reaction in each source database:
- MetaCyc RXN-19443: (salicyl)adenylate + a non-ribosomal peptide synthase => a salicyl-[non-ribosomal peptide synthase] + AMP + H+
